ASH2L-KMT2A-RBBP5-WDR5 complex
Homo sapiens, CORUM

Whereas wild-type MLL1 co-immunoprecipitates theWDR5, RbBP5, and Ash2L subcomplex, co-immunoprecipitation is abolished when Arg-3765 of MLL1 is replaced with alanine.

Synonyms: MLL1 core complex
Functions: histone H3 methyltransferase activity
Cell line: HEK293 cells
Purification: anti tag coimmunoprecipitation
Reference: PMID 22665483

Subunits (4):
- WDR5 (WD repeat domain 5): WD repeat-containing protein 5
- ASH2L (ASH2 like, histone lysine methyltransferase complex subunit): Set1/Ash2 histone methyltransferase complex subunit ASH2
- RBBP5 (RB binding protein 5, histone lysine methyltransferase complex subunit): Retinoblastoma-binding protein 5
- KMT2A (lysine methyltransferase 2A): Histone-lysine N-methyltransferase 2A
